Organism: Shewanella loihica (strain ATCC BAA-1088 / PV-4)

Sub-pathway: L-glutamate and succinate from L-arginine
Step 2 of 5: N-succinylarginine dihydrolase, gene astB (Shew_2225), UniProt A3QF43, EC 3.5.3.23
  N(2)-succinyl-L-arginine + 2 H2O + 2 H(+) = N(2)-succinyl-L-ornithine + 2 NH4(+) + CO2 [RHEA:19533]
  Function: Catalyzes the hydrolysis of N(2)-succinylarginine into N(2)-succinylornithine, ammonia and CO(2).
  Evidence for the pathway: by sequence model

Pathway: L-arginine degradation via AST pathway (amino-acid degradation) in Shewanella loihica (strain ATCC BAA-1088 / PV-4).
